Pathway: CTP biosynthesis via de novo pathway
Organism: Ehrlichia ruminantium (strain Gardel)

Class: Pyrimidine metabolism

Sub-pathway: UDP from UMP (UMPK route)
Step 1 of 1: Uridylate kinase, gene pyrH (ERGA_CDS_07540), UniProt Q5FG65, EC 2.7.4.22
  UMP + ATP = UDP + ADP [RHEA:24400]
  Regulation: Allosterically activated by GTP. Inhibited by UTP.
  Location: Cytoplasm
  Evidence for the pathway: by sequence model

Sub-pathway: CTP from UDP
Step 2 of 2: CTP synthase, gene pyrG (ERGA_CDS_01090), UniProt Q5FFC3, EC 6.3.4.2
  UTP + L-glutamine + ATP + H2O = CTP + L-glutamate + ADP + phosphate + 2 H(+) [RHEA:26426]
  L-glutamine + H2O = L-glutamate + NH4(+) [RHEA:15889]
  UTP + NH4(+) + ATP = CTP + ADP + phosphate + 2 H(+) [RHEA:16597]
  Regulation: Allosterically activated by GTP, when glutamine is the substrate; GTP has no effect on the reaction when ammonia is the substrate. The allosteric effector GTP functions by stabilizing the protein conformation that binds the tetrahedral intermediate(s) formed during glutamine hydrolysis. Inhibited by the product CTP, via allosteric rather than competitive inhibition.
  Evidence for the pathway: by sequence model
